Increased, HIF-1 heterodimer leads to Decreased, Aromatase (Cyp19a1) mRNA
Key event relationship 800, AOP-Wiki
Upstream event: Increased, HIF-1 heterodimer
Downstream event: Decreased, Aromatase (Cyp19a1) mRNA

Part of:
- Prolyl hydroxylase inhibition leading to reproductive dysfunction via increased HIF1 heterodimer formation (AOP 122)
- Unknown MIE leading to reproductive dysfunction via increased HIF-1alpha transcription (AOP 123)